antitoxin YqcF
KEGG ortholog K21492
Symbol: yqcF

## Genes in model organisms
  Bacillus subtilis subsp. subtilis 168: yqcF
